A drug

Properties:
Formula: C12H24O11. H2O
Exact mass: 362.1424
Mol weight: 362.33

Efficacy:
Antihyperammonemic

Name of this drug: Lactitol hydrate (JAN)
KEGG drug D02039
Also called: Lactitol monohydrate; Portolac (TN)

Classification:
Anatomical Therapeutic Chemical (ATC) classification > A ALIMENTARY TRACT AND METABOLISM > A06 DRUGS FOR CONSTIPATION > A06A DRUGS FOR CONSTIPATION > A06AD Osmotically acting laxatives > A06AD12 Lactitol
USP drug classification > Gastrointestinal Agents > Anti-constipation Agents > Lactitol
Therapeutic category of drugs in Japan > 3  Agents affecting metabolism > 39  Other agents affecting metabolism > 399  Miscellaneous > 3999  Others

Comment:
Therapeutic category: 3999
ATC code: A06AD12
Chemical structure group: DG00074
Product (DG00074): D02039<JP>

Cross-references:
CAS: 81025-04-9
PubChem: 7849101
LigandBox: D02039
